# kinesin family member 27
KEGG ortholog K24186
Symbol: KIF27

Pathways
* Motor proteins (map04814)

Functional classification
* KEGG Orthology (KO) > Brite Hierarchies > Protein families: signaling and cellular processes > Cytoskeleton proteins
* Cytoskeleton proteins > Eukaryotic cytoskeleton proteins > Microtubules > Tubulin-binding proteins > Kinesins

Genes in model organisms
* Homo sapiens (human): KIF27
* Mus musculus (house mouse): Kif27
* Rattus norvegicus (rat): Kif27

Cross-references
* GO: 0003777

References
* Oduru S et al. Gene discovery in the hamster: a comparative genomics approach for gene annotation by sequencing of hamster testis cDNAs. BMC Genomics 4:22 (2003) doi:10.1186/1471-2164-4-22
